(S)-Acetoin (cpd01221) in ModelSEED biochemistry

formula C4H8O2, charge 0, mass 88.0

Formed in:
- ACTN <=> (S)-Acetoin (rxn02115, EC 5.1.2.4)
- NAD + (S,S)-2,3-Butanediol <=> NADH + H+ + (S)-Acetoin (rxn02632)